Path towards mRNA delivery for cancer immunotherapy from bench to bedside
Path towards mRNA delivery for cancer immunotherapy from bench to bedside. Wenfei Chen, et al. Theranostics. 2024;14(1):96-115. PMC10750210, F3

Immunologic mechanism of lipid nanoparticles (LNPs), emerged as the most promising and widely used mRNA delivery platforms. LNPs excel in the efficient delivery of mRNA by merging with the lipid bilayer of early endosomes, thereby facilitating the transport of mRNA into the cytosol. Upon vaccination and uptake by antigen-presenting cells (APCs), the mRNA is transported to the cytoplasm, where it undergoes antigen processing and enters the major histocompatibility complex (MHC) presentation pathway. This results in the presentation of antigens by APCs on MHC class I and II molecules, subsequently activating CD8+ T and CD4+ T cells, respectively. CD4+ T cells also play a role in stimulating antigen-specific B cells, leading to the initiation of a humoral immune response.

Text mining of the figure suggests these Homo sapiens genes: TRBV20OR9-2, TRA, TRB, TRD, TRG, HLA-C, CD4, CD8A, CD8B, NUSAP1, LNPK, APC, PROC, FLNB, USO1, NXF1, SEC14L2, TAP1, TAP2, ABCB9, PSMA1, PSMA2, PSMA3, PSMA4, PSMA5, PSMA6, PSMA7, PSMA8, PSMB1, PSMB10, PSMB2, PSMB3, PSMB4, PSMB5, PSMB6, PSMB7, PSMB8, PSMB9, PSMC1, PSMC2, PSMC3, PSMC4, PSMC5, PSMC6, PSMD1, PSMD10, PSMD11, PSMD12, PSMD13, PSMD14, PSMD2, PSMD3, PSMD4, PSMD5, PSMD6, PSMD7, PSMD8, PSMD9, PSME1, PSME2, PSME3, PSMF1, SEM1, USP5
